Pepc (MGI:MGI:97541)
Organism: Mus musculus
Type: Gene Ontology causal activity model

Annotated activities:
- Pepc has dipeptidase activity [direct assay: PMID 4187938]
- Pepc acts causally upstream of or within proteolysis [curator inference: PMID 1235912]
- Pepc has peptidase activity [direct assay: PMID 1235912]